NBN (nibrin)
Signalling relations curated in SPIKE. Organism: Homo sapiens.

Member of: MRE11-complex (complex); ATM/NBS1 (complex); PML-NB  (complex); MRN (complex); ATM/NBN (complex)
Upstream: ATM regulates (effect not stated) NBN by phosphorylation [Matsuoka 2007, PMID 17525332]
Upstream: Gamma H2AX - MDC1 activates (+) NBN by physical interaction [Karlsson 2007, PMID 17963495]
Upstream: Max-Myc activates (+) NBN by transcription regulation [Guerra 2010, PMID 20111719]
Upstream: SIRT1 activates (+) NBN by deacetylation [Yuan 2007, PMID 17612497]
Upstream: EP300 activates (+) NBN [Jang 2010, PMID 20471956]
Upstream: ATR regulates (effect not stated) NBN by phosphorylation. Stokes et al (Comb Lab) [Stokes 2007, PMID 18077418]
Upstream: ATM activates (+) NBN by phosphorylation [Lee 2003, PMID 12861053] [Vermeulen 2003, PMID 12814430]
Interacts with: H2AX (Y2H) [PMID 17145710]; ATM (IP) [PMID 17429352]; RBBP8 [PMID 18171670]; SIRT1 [PMID 17612497]; CHEK2 [PMID 11438675]; CCNE1 (Y2H) [PMID 17145710]; MDC1 (Y2H) [PMID 17145710, 18583988]; MRE11 (Y2H) [PMID 17145710]